ACTR1A: pathway-derived functional interactions
Reactome functional interaction network. Organism: Homo sapiens.

ACTR1A acts on [activation, same complex] HSP90AA1.
ACTR1A acts on [activation] AR, FKBP4, HSP90AB1, NR3C1, NR3C2, PGR, PTGES3.
ACTR1A acts on [catalysis] RAB8A.
ACTR1A is acted on by [activation] RAB18, RAB3GAP1, RAB3GAP2, SEPTIN2.
ACTR1A is acted on by [catalysis, same complex, shared input] PLK1.
ACTR1A is functionally linked, without direction, to [same complex, shared input] ACTR10, AHI1, AJUBA, ANK1, ANK2, ANK3, ARCN1, B9D1, B9D2, BET1, BICD1, BORA, C2CD3, CAPZA1, CAPZA2, CAPZA3, CAPZB, CC2D2A, CD55, CD59, CENPE, CEP164, CEP83, CEP89, COPA, COPB1, COPB2, COPE, COPG1, COPG2, COPZ1, COPZ2, DCTN1, DCTN2, DCTN3, DCTN4, DCTN5, DCTN6, DYNC1H1, DYNC1I1, DYNC1I2, DYNC1LI1, DYNC1LI2, DYNLL1, DYNLL2, FBF1, FOLR1, GALNT1, GALNT2, HMMR, INS, KDELR1, KIF11, KIF15, KIF18A, KIF22, KIF23, KIF26A, KIF2A, KIF2B, KIF2C, KIF3A, KIF3B, KIF3C, KIF4A, KIF4B, KIF5A, KIFAP3, KLC1, KLC2, MARK4, MKS1, MYH1, MYH10, MYH11, MYH13, MYH14, MYH2, MYH3, MYH4, MYH6, MYH7, MYH7B, MYH8, MYH9, MZT1, MZT2A, MZT2B, NEDD1, NME7, NPHP1, NPHP4, NUMA1, RAB11A, RAB1B, RAB3IP, RAB6A, RACGAP1, RPGRIP1L, SCLT1, SPTA1, SPTAN1, SPTB, SPTBN1, SPTBN2, SPTBN4, SPTBN5, TCTN1, TCTN2, TCTN3, TMED10, TMED2, TMED3, TMED7, TMED9, TMEM216, TMEM67, TPX2, TTBK2, TUBG1, TUBG2, TUBGCP2, TUBGCP3, TUBGCP4, TUBGCP5, TUBGCP6, USO1, YKT6.
ACTR1A is functionally linked, without direction, to [same complex] AKAP9, ALMS1, AURKA, CCP110, CDK1, CDK5RAP2, CEP131, CEP135, CEP152, CEP162, CEP192, CEP250, CEP290, CEP41, CEP43, CEP57, CEP63, CEP70, CEP72, CEP76, CEP78, CEP97, CETN2, CKAP5, CLASP1, CNTRL, CPAP, CSNK1D, CSNK1E, HAUS1, HAUS2, HAUS3, HAUS4, HAUS5, HAUS6, HAUS7, HAUS8, IQCB1, KIF24, MAPRE1, NDE1, NEK2, NINL, ODF2, OFD1, PAFAH1B1, PCM1, PCNT, PLK4, PPP2R1A, PRKACA, PRKAR2B, SDCCAG8, SFI1, SSNA1, TUBA1A, TUBA4A, TUBB, TUBB4A, TUBB4B, YWHAE, YWHAG.
ACTR1A is functionally linked, without direction, to [shared input] ACTR1B, COG1, COG2, COG3, COG4, COG5, COG6, COG7, COG8, GOLGA2, GOLGB1, GORASP1, HLA-DPA1, HLA-DPB1, HLA-DQA1, HLA-DQA2, HLA-DQB1, HLA-DQB2, HLA-DRA, HLA-DRB1, HLA-DRB3, HLA-DRB4, HLA-DRB5, OSBPL1A, RAB7A, RILP, TMEM115.